cyba (ZFIN:ZDB-GENE-040426-1526)
GO-CAM causal activity model. Organism: Danio rerio.

Annotated activities:
- cyba acts causally upstream of or within macrophage chemotaxis [mutant phenotype: PMID 25488917]
- cyba acts causally upstream of or within neutrophil migration [genetic interaction: PMID 24835391]